A KEGG ortholog group

[Reactions catalysed]
* GDP-D-mannose + Triacylated phosphatidyl-myo-inositol dimannoside <=> GDP + Triacylated phosphatidyl-myo-inositol trimannoside (R11994)
* GDP-D-mannose + Tetraacylated phosphatidyl-myo-inositol dimannoside <=> GDP + Tetraacylated phosphatidyl-myo-inositol trimannoside (R11995)

[Pathways]
* Lipoarabinomannan (LAM) biosynthesis (map00571)
* Metabolic pathways (map01100)

[Functional classification]
* KEGG Orthology (KO) > Brite Hierarchies > Protein families: metabolism > Glycosyltransferases
* Glycosyltransferases > GPI-anchor biosynthesis > Phosphatidylinositol mannoside
* Glycosyltransferase reactions [br08203.html] > Mannosyltransferase reactions

Name of this ortholog: alpha-1,6-mannosyltransferase
KEGG ortholog K14335
Symbol: pimC
EC: 2.4.1.-

[Genes in model organisms]
* Pseudomonas aeruginosa PAO1: PA4311

[Cross-references]
* COG: COG0438
* CAZy: GT4

[References]
* Kremer L et al. Characterization of a putative alpha-mannosyltransferase involved in phosphatidylinositol trimannoside biosynthesis in Mycobacterium tuberculosis. Biochem J 363:437-47 (2002) doi:10.1042/bj3630437
